Hippo signaling pathway provides novel anti-cancer drug targets
The Hippo signaling pathway provides novel anti-cancer drug targets. June Sung Bae, et al. Oncotarget. 2017 Feb 28;8(9):16084-16098. PMC5362547

A. Modulation of the actin cytoskeleton affects YAP activity. Extracellular matrix stiffness, cell geometry, cell-cell contacts, and F-actin-modulated proteins regulate YAP and TAZ activity. Rho family small GTPases play a key role in actin cytoskeleton organization. LPA- and S1P-activated Gα12/13-protein-coupled receptors inhibit Lats1/2 kinase activity, whereas glucagon- and epinephrine-activated Gαs-protein-coupled receptors stimulate Lats1/2 kinase activity. Gαq/11 protein can either activate or inhibit YAP activity. B. In mammals, apical domain protein NF2 and Kibra act as upstream regulators of Hippo core components. To activate the Hippo signaling pathway, NF2 and Kibra may require Tao-1 kinase activity. The junctional proteins AMOT, 14-3-3, and PTPN14 interact with YAP directly and inhibit its activity. The basolateral domain protein Scribble acts downstream of the tumor suppressor LKB1 and MARK to regulate the Hippo signaling pathway. C. PDK1 associates with Mst and Lats kinase through Sav, and these complexes induce YAP-S127 phosphorylation. Epidermal growth factor-mediated PI3K activation triggers the dissociation of PDK1 and Hippo core components that fail to promote YAP phosphorylation. Nuclear YAP and TAZ promote SHP2-dependent dephosphorylation of parafibromin. The phosphorylated parafibromin interacts with β-catenin and activates Wnt target gene transcription. However, cytoplasmic YAP and TAZ inhibit the nuclear accumulation of β-catenin as integral components of the Wnt signaling pathway. TAZ, YAP, SMAD2/3, and TEAD physically interact in the nucleus and share a transcriptional program. D. Glucose deprivation leads to AMOTL1 phosphorylation by AMPK. Phosphorylated AMOTL1 is more stabilized and promotes YAP-S127 phosphorylation and nuclear exclusion. AMPK also inhibits the transcriptional activity of YAP through direct phosphorylation. The mevalonate pathway can promote Rho GTPase activity through geranylgeranylation, thus enhancing YAP and TAZ activity. Under hypoxic conditions, a positive feedback loop may be established to enhance HIF1, YAP, and TAZ activity.

Automatic matches of the figure's words to Homo sapiens gene names (unchecked): YWHAQ, CFL2, GNA14, AMOT, DSTN, GNAS, GNAL, GNAT2, CFL1, GNAQ, GNAT1, MST1, GNAO1, SAV1, NF2, PTPN14, RHOD, GNAI3, STK3, MERTK, GNAI2, LATS2, STK11, GNAZ, GNAI1, GNAT3, NMUR1, GNA11, MARK1, GNA15, YY1AP1, WWC1, LATS1
